tyrosine N-monooxygenase
Rhea reaction RHEA:32311

Enzyme classification: EC 1.14.14.36, tyrosine N-monooxygenase
Equation: L-tyrosine + 2 reduced [NADPH--hemoprotein reductase] + 2 O2 = (E)-4-hydroxyphenylacetaldehyde oxime + 2 oxidized [NADPH--hemoprotein reductase] + CO2 + 3 H2O + 2 H(+)
Left side:
- L-tyrosine [L-tyrosine zwitterion]: CHEBI:58315; formula C9H11NO3, charge 0; SMILES [NH3+][C@@H](Cc1ccc(O)cc1)C(=O)[O-]
- 2 x reduced [NADPH--hemoprotein reductase]: GENERIC:11964; reactive part FMNH2 (CHEBI:57618)
- 2 x O2 [dioxygen]: CHEBI:15379; formula O2, charge 0; SMILES O=O
Right side:
- (E)-4-hydroxyphenylacetaldehyde oxime [(E)-(4-hydroxyphenyl)acetaldehyde oxime]: CHEBI:15666; formula C8H9NO2, charge 0; SMILES O/N=C/Cc1ccc(O)cc1
- CO2 [carbon dioxide]: CHEBI:16526; formula CO2, charge 0; SMILES O=C=O
- 2 x oxidized [NADPH--hemoprotein reductase]: GENERIC:11965; reactive part FMN (CHEBI:58210)
- 2 x H(+) [hydron]: CHEBI:15378; formula H, charge 1; SMILES [H+]
- 3 x H2O [water]: CHEBI:15377; formula H2O, charge 0; SMILES O
Reaction SMILES (left to right): [NH3+][C@@H](CC1=CC=C(O)C=C1)C(=O)[O-].CC1=C(C)C=C2C(=C1)NC1=C(NC(=O)NC1=O)N2C[C@H](O)[C@H](O)[C@H](O)COP(=O)([O-])[O-].CC1=C(C)C=C2C(=C1)NC1=C(NC(=O)NC1=O)N2C[C@H](O)[C@H](O)[C@H](O)COP(=O)([O-])[O-].O=O.O=O>>[H]/C(CC1=CC=C(O)C=C1)=N\O.CC1=C(C)C=C2C(=C1)/N=C1/C(=O)[N-]C(=O)N=C1N2C[C@H](O)[C@H](O)[C@H](O)COP(=O)([O-])[O-].CC1=C(C)C=C2C(=C1)/N=C1/C(=O)[N-]C(=O)N=C1N2C[C@H](O)[C@H](O)[C@H](O)COP(=O)([O-])[O-].O=C=O.[H]O[H].[H]O[H].[H]O[H].[H+].[H+]
Status: approved, chemically balanced.
Gene Ontology function: GO:0050370 tyrosine N-monooxygenase activity
Cross-references: MetaCyc RXN-13187; KEGG R10671
Comment: Multi-step reaction: RHEA:22464, RHEA:24060 and RHEA:23044.

Enzymes curated in Swiss-Prot (1 proteins, 1 organisms):
- Sorghum bicolor (Sorghum) (Sorghum vulgare): CYP79A1, Tyrosine N-monooxygenase (Q43135; physiological direction left-to-right; experimental; PMID:26361733, PMID:7876084)

Literature: PMID:15665094, PMID:2250015, PMID:7876084, PMID:26361733
